# C1a-C8x:*-O2x:C2c-C8y; C5x-C8y:*-*:C1x+C2y+O5x-C1x+C8y+O2x; O5x-O2x:*-C8x:C5x-C8y
KEGG reaction class RC02978 (atom-type changes at the reaction centre, the different atoms and the matched atoms)

## Substrate-product pairs
  Pulegone / (+)-Menthofuran

## Reactions
  Pulegone + [Reduced NADPH---hemoprotein reductase] + Oxygen <=> (+)-Menthofuran + [Oxidized NADPH---hemoprotein reductase] + 2 H2O (R08923)

## Pathways
  Monoterpenoid biosynthesis (rn00902)
  Biosynthesis of secondary metabolites (rn01110)

## Orthologs
  (+)-menthofuran synthase [EC:1.14.14.143] (K15093)
